ADGRF1-mediated signaling G-alpha-s ("stimulatory", activating adenylate cyclase) following activation by N-docosahexaenoylethanolamine (synaptamide) (Human).
GO-CAM causal activity model. Organism: Homo sapiens.
Gene products: ADCY6, ADGRF1, GNAS

Steps, upstream to downstream:
1. G protein-coupled receptor activity, enabled by ADGRF1 [direct assay: PMID 27759003]
   input: GNAS [PMID 35418679]
   occurs in: plasma membrane [PMID 27759003]
   part of: adenylate cyclase-activating G protein-coupled receptor signaling pathway [PMID 35418679]
   small-molecule activator (+): N-(4Z,7Z,10Z,13Z,16Z,19Z)-docosahexaenoylethanolamine
   directly positively regulates (+) step 2 (GNAS G protein activity) [direct assay: PMID 37963465]
2. G protein activity, enabled by GNAS [direct assay: PMID 17110384]
   occurs in: cytoplasmic side of plasma membrane [PMID 12135370]
   part of: adenylate cyclase-activating G protein-coupled receptor signaling pathway [PMID 17110384]
   directly positively regulates (+) step 3 (ADCY6 adenylate cyclase activity) [direct assay: PMID 17110384]
3. adenylate cyclase activity, enabled by ADCY6 [direct assay: PMID 17916776, PMID 23842570]
   output: 3',5'-cyclic AMP [PMID 17916776, PMID 23842570]
   part of: adenylate cyclase-activating G protein-coupled receptor signaling pathway [PMID 17110384]